Caption: Aminoacyl-tRNA dependent RiPP biosynthetic enzymes. a, Three different architectures of aminoacyl-tRNA dependent RiPP biosynthetic enzymes. For examples of lanthipeptides, thiopeptides, and pearlins see and . b, Biosynthetic gene cluster in P. syringae that encodes the PEARL TglB, and the biosynthetic pathway towards 3-thiaglutamate. c, TglB mechanism resulting in the addition of Cys to the C-terminus of the peptide TglA.
Paper: Engineering of new-to-nature ribosomally synthesized and post-translationally modified peptide natural products. Chunyu Wu, et al. Curr Opin Biotechnol. ;69:221-231. PMC8238801, F3
Pathway figure: Engineering of new-to-nature ribosomally synthesized and post-translationally modified peptide natural products
